A KEGG ortholog group

Name of this ortholog: macrolactin polyketide synthase MlnF
KEGG ortholog K25846
Symbol: mlnF
